Farnesol
Homo sapiens, Comparative Toxicogenomics Database, MeSH D005204

Farnesol analog results in increased expression of mRNA:
- ACAA2, ACADS, ACAT1, ACAT2, ACOT12, ACOX2, APOA5, CYP2B6, ECH1, FABP1, FDFT1, HADHA, HADHB, LIPC, PDSS1, PLIN2, PPARG, SLC27A2 (PMID 30611723)

Farnesol results in increased expression of mRNA:
- AKR1C1, CYP1A1, FABP4, HMOX1, ICAM1, IL1A, IL1R2, MMP3, SERPINB3, SLC7A11, TNF (PMID 30806763)
- ATF3, CXCL8, DNAJB4 (PMID 27965148)
- CYP2B6, CYP3A4 (PMID 30611723)
- CYP2C19 (PMID 15629189)

Farnesol analog results in decreased expression of mRNA:
- ACOX2, APOC4, COX10, CYP2E1, DGAT1, FNTB, LPIN3, NR0B2, NR1H4, PCK1 (PMID 30611723)

Farnesol results in increased expression of protein:
- CDKN1A, CDKN1B (PMID 17138864)
- BAK1 (PMID 12530055)

Farnesol results in increased secretion of protein:
- CCL4, CXCL8, IL16 (PMID 30806763)

Farnesol results in decreased expression of protein:
- CCNA2, CCNB1, CDK2 (PMID 17138864)

Farnesol results in decreased activity of protein:
- HMGCR (PMID 12477733)
- MVK (PMID 9392419)

Farnesol results in increased activity of protein:
- CASP3 (PMID 10733934)

Farnesol results in decreased expression of mRNA:
- CYP2E1 (PMID 30611723)

Interactions in context:
- [Farnesol analog co-treated with Oleic Acid] results in increased expression of ACAA1 mRNA (PMID 30611723)
- [Farnesol analog co-treated with Oleic Acid] results in increased expression of ACAA2 mRNA (PMID 30611723)
- [Farnesol analog co-treated with Oleic Acid] results in increased expression of ACADM mRNA (PMID 30611723)
- [Farnesol analog co-treated with Oleic Acid] results in increased expression of ACADS mRNA (PMID 30611723)
- [Farnesol analog co-treated with Oleic Acid] results in increased expression of ACOT1 mRNA (PMID 30611723)
- [Farnesol analog co-treated with Oleic Acid] results in increased expression of ACOT12 mRNA (PMID 30611723)
- [Farnesol analog co-treated with Oleic Acid] results in decreased expression of ACOT6 mRNA (PMID 30611723)
- [Farnesol analog co-treated with Oleic Acid] results in increased expression of ACOX1 mRNA (PMID 30611723)
- [Farnesol analog co-treated with Oleic Acid] results in increased expression of ACSL4 mRNA (PMID 30611723)
- [Farnesol analog co-treated with Oleic Acid] results in increased expression of ACSL5 mRNA (PMID 30611723)
- [Farnesol analog co-treated with Oleic Acid] results in decreased expression of AGPAT1 mRNA (PMID 30611723)
- AKR1B10 protein results in increased chemical synthesis of Farnesol (PMID 21187079)
- AKR1C3 protein results in increased chemical synthesis of Farnesol (PMID 21187079)
- [Flurbiprofen results in decreased activity of AKR1C3 protein] which results in increased metabolism of Farnesol (PMID 21187079)
- [tolfenamic acid results in decreased activity of AKR1C3 protein] which results in increased metabolism of Farnesol (PMID 21187079)
- [Farnesol analog co-treated with Oleic Acid] results in increased expression of APOA5 mRNA (PMID 30611723)
- Farnesol promotes the reaction [CDKN1A protein binds to and results in decreased activity of CDK2 protein] (PMID 17138864)
- Farnesol promotes the reaction [CDKN1B protein binds to and results in decreased activity of CDK2 protein] (PMID 17138864)
- CDKN1A protein results in increased susceptibility to Farnesol (PMID 17138864)
- CDKN1B protein results in increased susceptibility to Farnesol (PMID 17138864)
- [Farnesol analog co-treated with Oleic Acid] results in increased expression of CPT1A mRNA (PMID 30611723)
- Farnesol analog inhibits the reaction [Oleic Acid results in decreased expression of CYP1A2 mRNA] (PMID 30611723)
- [Farnesol analog co-treated with Oleic Acid] results in increased expression of CYP2B6 mRNA (PMID 30611723)
- Farnesol analog inhibits the reaction [Oleic Acid results in decreased expression of CYP2B6 mRNA] (PMID 30611723)
- [Farnesol analog co-treated with Oleic Acid] results in increased expression of CYP2E1 mRNA (PMID 30611723)
- Farnesol analog inhibits the reaction [Oleic Acid results in increased expression of CYP2E1 mRNA] (PMID 30611723)
- Farnesol analog inhibits the reaction [Oleic Acid results in decreased expression of CYP3A4 mRNA] (PMID 30611723)
- [Farnesol analog co-treated with Oleic Acid] results in decreased expression of DECR1 mRNA (PMID 30611723)
- [Farnesol analog co-treated with Oleic Acid] results in increased expression of DGAT2 mRNA (PMID 30611723)
- Farnesol analog inhibits the reaction [EGF protein results in increased activity of RHOA protein] (PMID 24587105)
- Farnesol analog results in decreased susceptibility to [INS protein co-treated with EGF protein] (PMID 24587105)
- [Farnesol analog co-treated with Oleic Acid] results in increased expression of ELOVL6 mRNA (PMID 30611723)
- [Farnesol analog co-treated with Oleic Acid] results in increased expression of FASN mRNA (PMID 30611723)
- [Farnesol analog co-treated with Oleic Acid] results in increased expression of FNTA mRNA (PMID 30611723)
- [Farnesol analog co-treated with Oleic Acid] results in increased expression of GPAT4 mRNA (PMID 30611723)
- [Farnesol analog co-treated with Oleic Acid] results in increased expression of HADHA mRNA (PMID 30611723)
- [Farnesol analog co-treated with Oleic Acid] results in increased expression of HADHB mRNA (PMID 30611723)
- [Farnesol analog co-treated with Oleic Acid] results in increased expression of HMGCR mRNA (PMID 30611723)
- Farnesol inhibits the reaction [Simvastatin results in decreased farnesylation of and affects the localization of HRAS protein] (PMID 12477733)
- Farnesol inhibits the reaction [[MVK gene mutant form results in increased susceptibility to Lipopolysaccharides] which results in increased expression of IL1B protein] (PMID 20304105)
- [Farnesol analog co-treated with Oleic Acid] results in increased expression of LPIN1 mRNA (PMID 30611723)
- [Farnesol analog co-treated with Oleic Acid] results in decreased expression of MLXIPL mRNA (PMID 30611723)
- Farnesol inhibits the reaction [MVK gene mutant form results in increased susceptibility to Lipopolysaccharides] (PMID 20304105)
- Farnesol inhibits the reaction [MVK protein results in increased hydrolysis of Adenosine Triphosphate] (PMID 9392419)
- Farnesol inhibits the reaction [MVK protein results in increased phosphorylation of Mevalonic Acid] (PMID 9392419)
- Farnesol analog inhibits the reaction [lysophosphatidic acid results in increased phosphorylation of MYL9 protein] (PMID 24587105)
- [Farnesol analog co-treated with Oleic Acid] results in decreased expression of NR0B2 mRNA (PMID 30611723)
- Farnesol binds to and results in increased activity of NR1H4 protein (PMID 15491415)
- [Farnesol analog co-treated with Oleic Acid] results in increased expression of PCK1 mRNA (PMID 30611723)
- [Farnesol analog co-treated with Oleic Acid] results in increased expression of PLIN2 mRNA (PMID 30611723)
- [Farnesol analog co-treated with Oleic Acid] results in increased expression of PPARA mRNA (PMID 30611723)
- Farnesol inhibits the reaction [cerivastatin promotes the reaction [Bezafibrate results in increased activity of [PPARA protein binds to RXRA protein]]] (PMID 11779144)
- [Farnesol analog co-treated with Oleic Acid] results in increased expression of PPARG mRNA (PMID 30611723)
- [Farnesol analog co-treated with Oleic Acid] results in decreased expression of RABGGTA mRNA (PMID 30611723)
- [Farnesol analog co-treated with Oleic Acid] results in decreased expression of RABGGTB mRNA (PMID 30611723)
- Farnesol analog inhibits the reaction [lysophosphatidic acid results in increased activity of RHOA protein] (PMID 24587105)
- Farnesol analog inhibits the reaction [lysophosphatidic acid results in increased activity of RHOC protein] (PMID 24587105)
- [Farnesol analog co-treated with Oleic Acid] results in decreased expression of SCD mRNA (PMID 30611723)
- [Farnesol analog co-treated with Oleic Acid] results in decreased expression of SCD5 mRNA (PMID 30611723)
- [Farnesol analog co-treated with Oleic Acid] results in increased expression of SLC25A20 mRNA (PMID 30611723)
- [Farnesol analog co-treated with Oleic Acid] results in increased expression of SLC27A1 mRNA (PMID 30611723)
- UGT1A1 protein results in increased glucuronidation of Farnesol (PMID 15320866)
- UGT1A3 protein results in increased glucuronidation of Farnesol (PMID 15320866)
- UGT1A4 protein results in increased glucuronidation of Farnesol (PMID 15320866)
- UGT1A6 protein results in increased glucuronidation of Farnesol (PMID 15320866)
- UGT1A9 protein results in increased glucuronidation of Farnesol (PMID 15320866)
- UGT2B4 protein results in increased glucuronidation of Farnesol (PMID 15320866)
- UGT2B7 protein results in increased glucuronidation of Farnesol (PMID 15320866)

Effects on cell and tissue processes:
- Farnesol inhibits the reaction [Lovastatin results in increased apoptotic process], in Epithelium, Cell Line, Tumor (PMID 9603146)
- Farnesol results in increased apoptotic process, in HL-60 Cells (PMID 10733934)
- Farnesol results in decreased cell population proliferation, in HL-60 Cells (PMID 10733934)
- Farnesol results in increased negative regulation of cell population proliferation, in Pancreas, Cell Line, Tumor (PMID 17138864, 9075204)
- Farnesol results in increased negative regulation of mitotic cell cycle, in Pancreas, Cell Line, Tumor (PMID 17138864)
- Farnesol results in increased positive regulation of apoptotic DNA fragmentation, in HL-60 Cells (PMID 9727944)
- Farnesol results in increased positive regulation of apoptotic process, in Pancreas, Cell Line, Tumor (PMID 12530055)
- Farnesol analog results in increased post-translational protein modification, in Mammary Glands, Human, Cell Line, Tumor (PMID 24587105)
- [Farnesol analog results in increased post-translational protein modification] which results in decreased protein farnesylation, in Mammary Glands, Human, Cell Line, Tumor (PMID 24587105)
- Farnesol affects regulation of glycolytic process, in HL-60 Cells (PMID 9727944)
- [Farnesol affects regulation of glycolytic process] which results in increased abundance of fructose-1,6-diphosphate, in HL-60 Cells (PMID 9727944)
- Farnesol affects regulation of phospholipid metabolic process, in HL-60 Cells (PMID 9727944)
- [Farnesol affects regulation of phospholipid metabolic process] which results in increased abundance of Cytidine Diphosphate Choline, in HL-60 Cells (PMID 9727944)
- [Farnesol affects regulation of phospholipid metabolic process] which results in increased abundance of Phosphatidylethanolamines, in HL-60 Cells (PMID 9727944)
- Farnesol affects regulation of purine nucleotide metabolic process, in HL-60 Cells (PMID 9727944)
- [Farnesol affects regulation of purine nucleotide metabolic process] which results in decreased abundance of NAD, in HL-60 Cells (PMID 9727944)
- Farnesol analog inhibits the reaction [Oleic Acid results in increased triglyceride biosynthetic process], in Liver, Cell Line, Tumor (PMID 30611723)
- 4-Aminopyridine promotes the reaction [Farnesol analog inhibits the reaction [Serotonin results in increased vasoconstriction]], in Umbilical Veins (PMID 37816450)
- barium chloride promotes the reaction [Farnesol analog inhibits the reaction [Serotonin results in increased vasoconstriction]], in Umbilical Veins (PMID 37816450)
- Farnesol analog inhibits the reaction [Barium results in increased vasoconstriction], in Umbilical Veins (PMID 37816450)
- Farnesol analog inhibits the reaction [Calcium results in increased vasoconstriction], in Umbilical Veins (PMID 37816450)
- Farnesol analog inhibits the reaction [Potassium Chloride results in increased vasoconstriction], in Umbilical Veins (PMID 37816450)
- Farnesol analog inhibits the reaction [Serotonin results in increased vasoconstriction], in Umbilical Veins (PMID 37816450)
- Glyburide affects the reaction [Farnesol analog inhibits the reaction [Serotonin results in increased vasoconstriction]], in Umbilical Veins (PMID 37816450)
- Tetraethylammonium affects the reaction [Farnesol analog inhibits the reaction [Serotonin results in increased vasoconstriction]], in Umbilical Veins (PMID 37816450)
